A mathematical model

Component lpc
  values: Vlvrd = 72 mL, Vlvrs = 23 mL, Vrvrd = 103 mL, Vrvrs = 53 mL, Vlard = 10 mL, Vlars = 8 mL, Vrard = 10 mL, Vrars = 8 mL, Rra = 0.001 resistance, Rla = 0.001 resistance, PRint = 0.12 s, Emaxlv = 5.6 elastance, Eminlv = 0.186875 elastance, Emaxrv = 0.67 elastance, Eminrv = 0.104164 elastance, Emaxra = 0.109168 elastance, Eminra = 0.0992432 elastance, Emaxla = 0.144619 elastance, Eminla = 0.131472 elastance, Pbs = 0 mmHg, Vmyo = 238 mL, TsvK = 0.35 s, TsaK = 0.2 s, HR = 77 ratepm, Vra = 78.2537 mL, Vrv = 167.481 mL, Vla = 85.9126 mL, Vlv = 125.361 mL, COutput = 108.569 flow, Rav = 0.0001 resistance, Raop = 0.0001 resistance, Rcrb = 6.82845 resistance, Raod = 0.025 resistance, Rtaop = 0.2 resistance, Rtaod = 0.3 resistance, Rsap = 0.025 resistance, Rsc = 0.154505 resistance, Rsv = 0.13813 resistance, Rsao = 0.550806 resistance, Caop = 0.344573 capacitance, Caod = 1.45447 capacitance, Csap = 1.48434 capacitance, Csc = 7.98224 capacitance, Laop = 0.00035 inductance, Laod = 0.00035 inductance, Kc = 497.785 mmHg, Do = 50 mL, Vsa_o = 485.762 mL, Vsa_max = 577.711 mL, Kp1 = 0.03 mmHg, Kp2 = 0.05 mmHgmlm2, Kr = 0.01 resistance, tau_p = 0.1 perml, Kv = 21.83 mmHg, Vmax_sv = 3379.55 mL, D2 = -5 mmHg, K1 = 0.0968305, K2 = 0.4 mmHg, KR = 0.001 resistance, Ro = 0.025 resistance, Vo = 129.649 mL, Vmax_vc = 350.531 mL, Vmin_vc = 50.0107 mL, COtau = 15 s, Pplc = -5.6 mmHg, Px2 = 2 mmHg, Vx8 = 8 mL, Vx75 = 75 mL, Vx1 = 1 mL, Px1 = 1 mmHg, F_vaso = 0.5, Paopc = 87.9397 mmHg, MAP = 90.6179 mmHg, Faop = 0.698577 flowLm, Faod = 23.5957 flow, Vaop = 31.1705 mL, Vaod = 138.448 mL, Vsa = 519.792 mL, Vsap = 129.644 mL, Vsc = 256.856 mL, Vsv = 2961.65 mL, Vvc = 232.466 mL, Rpuv = 0.0001 resistance, Rtpap = 0.05 resistance, Rtpad = 0.05 resistance, Rpap = 0.0001 resistance, Rpad = 0.03 resistance, Rps = 4.2958 resistance, Rpa = 0.0565149 resistance, Rpc = 0.0309027 resistance, Rpv = 0.0001 resistance, Ctpap = 1.53659 capacitance, Ctpad = 2.68937 capacitance, Cpa = 3.13214 capacitance, Cpc = 7.7147 capacitance, Cpv = 27.8703 capacitance, Lpa = 0.000180191 inductance, Lpad = 0.000193224 inductance, Vpap = 33.1398 mL, Vpad = 60.112 mL, Vpa = 58.926 mL, Vpc = 107.57 mL, Vpv = 293.04 mL, Fpap = 1.2282 flowLm, Fpad = 57.1876 flow, K_pcd = 1 mmHg, phi_pcd = 40 mL, Vpcd_o = 785 mL, perifl = 15 mL, Rcorao = 2.64237 resistance, Rcorea = 2.64237 resistance, Rcorla = 5.07334 resistance, Rcorsa = 5.07334 resistance, Rcorcap = 4.22779 resistance, Rcorsv = 0.493248 resistance, Rcorlv = 0.493248 resistance, Rcorev = 0.493248 resistance, Ccorao = 0.13 capacitance, Ccorea = 0.05507 capacitance, Ccorla = 0.09129 capacitance, Ccorsa = 0.15602 capacitance, Ccorcap = 1.8 capacitance, Ccorsv = 0.58155 capacitance, Ccorlv = 0.68372 capacitance, Ccorev = 0.832299 capacitance, Vcorao = 2.76087 mL, Vcorea = 4.41135 mL, Vcorla = 4.9928 mL, Vcorsa = 4.22047 mL, Vcorcap = 8.55228 mL, Vcorsv = 7.8362 mL, Vcorlv = 8.21396 mL, Vcorev = 8.76758 mL
  hrf = 60 / HR
  beattime = t - floor(t / hrf) * hrf
  Tsv = TsvK * sqrt(1 * 1 / HR) * 7.74597
  Tsa = TsaK * sqrt(1 / HR) * 7.74597
  trelv = beattime - PRint
  trela = beattime
  yla = {(1 - cos(pi * trela / Tsa)) / 2 if trela >= 0 and trela <= Tsa; (1 + cos(2 * pi * (trela - Tsa) / Tsa)) / 2 if trela < 1.5 * Tsa and trela >= Tsa; otherwise 0}
  yra = yla
  ylv = {(1 - cos(pi * trelv / Tsv)) / 2 if trelv >= 0 and trelv <= Tsv; (1 + cos(2 * pi * (trelv - Tsv) / Tsv)) / 2 if trelv < 1.5 * Tsv and trelv >= Tsv; otherwise 0}
  yrv = ylv
  Era = (Emaxra - Eminra) * yra + Eminra
  Erv = (Emaxrv - Eminrv) * yrv + Eminrv
  Ela = (Emaxla - Eminla) * yla + Eminla
  Elv = (Emaxlv - Eminlv) * ylv + Eminlv
  d(Faod)/dt = (Paodc - Faod * Raod - Psap) / Laod
  d(Faop)/dt = (Paopc - Faop * Raop * 16.6667 - Paodc) / Laop * 0.06
  Fcorao = (Pcoraoc - Pcoreac) / Rcorao
  Fcorcap = (Pcorcapc - Pcorsvc) / Rcorcap
  Fcorea = (Pcoreac - Pcorlac) / Rcorea
  Fcorev = (Pcorevc - Prac) / Rcorev
  Fcorla = (Pcorlac - Pcorsac) / Rcorla
  Fcorlv = (Pcorlvc - Pcorevc) / Rcorlv
  Fcorsa = (Pcorsac - Pcorcapc) / Rcorsa
  Fcorsv = (Pcorsvc - Pcorlvc) / Rcorsv
  Fcrb = (Paodc - Pvcc) / Rcrb
  Fla = {(Plac - Plvc) / Rla if Plac > Plvc; otherwise 0}
  Flv = {(Plvc - Paopc) / Rav if Plvc > Paopc; otherwise 0}
  Fpa = (Ppac - Ppcc) / Rpa
  d(Fpad)/dt = (Ppadc - Ppac - Fpad * Rpad) / Lpad
  d(Fpap)/dt = (Ppapc - Ppadc - Fpap * Rpap * 16.6667) / Lpa * 0.06
  Fpc = (Ppcc - Ppvc) / Rpc
  Fps = (Ppac - Ppvc) / Rps
  Fpv = (Ppvc - Plac) / Rpv
  Fra = {(Prac - Prvc) / Rra if Prac > Prvc; otherwise 0}
  Frv = {(Prvc - Ppapc) / Rpuv if Prvc > Ppapc; otherwise 0}
  Fsa = (Psa - Psc) / Rsa
  Fsap = (Psap - Psa) / Rsap
  Fsc = (Psc - Psv) / Rsc
  Fsv = (Psv - Pvcc) / Rsv
  Fvc = (Pvcc - Prac) / Rvc
  d(MAP)/dt = (Psa - MAP) / COtau
  P_QRSwave = {5 if t > beattime and t < beattime + 0.02; 10 if t > beattime + PRint and t < beattime + PRint + 0.02; otherwise 0}
  Paod = Paodc - Pbs
  Paodc = (Rtaod * Rcrb * Faop - Rtaod * Rcrb * Faod * 0.06 + Vaod * Rcrb / Caod * 0.06 - Rcrb * Px2 / (exp(Vaod / Vx8) - 1) * 0.06 + Pvcc * Rtaod * 0.06) / (Rcrb + Rtaod) * 16.6667
  Paop = Paopc - Pplc
  d(Paopc)/dt = (Flv - d(Vaop)/dt - Faop * 16.6667 - Fcorao) * (1 / Ccorao + Px2 / 1 * exp(Vcorao / Vx1) / (exp(Vcorao / Vx1) - 1)^2)
  Pcorao = Paop
  Pcoraoc = Paopc
  Pcorcap = Vcorcap / Ccorcap - Px1 * 1 / (exp(Vcorcap / Vx1) - 1)
  Pcorcapc = Pcorcap + Pcorisfc
  Pcorea = Vcorea / Ccorea - Px1 * 1 / (exp(Vcorea / Vx1) - 1)
  Pcoreac = Pcorea + Ppcdc
  Pcorev = Vcorev / Ccorev - Px2 * 1 / (exp(Vcorev / Vx8) - 1)
  Pcorevc = Pcorev + Ppcdc
  Pcorisfc = abs((Plvc - Ppcdc) / 2)
  Pcorla = Vcorla / Ccorla - Px1 * 1 / (exp(Vcorla / Vx1) - 1)
  Pcorlac = Pcorla + Pcorisfc
  Pcorlv = Vcorlv / Ccorlv - Px1 * 1 / (exp(Vcorlv / Vx1) - 1)
  Pcorlvc = Pcorlv + Ppcdc
  Pcorsa = Vcorsa / Ccorsa - Px1 * 1 / (exp(Vcorsa / Vx1) - 1)
  Pcorsac = Pcorsa + Pcorisfc
  Pcorsv = Vcorsv / Ccorsv - Px1 * 1 / (exp(Vcorsv / Vx1) - 1)
  Pcorsvc = Pcorsv + Ppcdc
  Pla = (Vla - Vlar) * Ela - Px2 * 1 / (exp(Vla / Vx8) - 1)
  Plac = Pla + Ppcdc
  Plv = (Vlv - Vlvr) * Elv - Px2 * 1 / (exp(Vlv / Vx8) - 1)
  Plvc = Plv + Ppcdc
  Ppa = Vpa / Cpa - Px2 * 1 / (exp(Vpa / Vx8) - 1)
  Ppac = Ppa + Pplc
  Ppad = Ppadc - Pplc
  Ppadc = d(Vpad)/dt * Rtpad + Pplc + Vpad / Ctpad - Px2 * 1 / (exp(Vpad / Vx8) - 1)
  Ppap = Ppapc - Pplc
  Ppapc1 = (Rpuv * Vpap / Ctpap - Rpuv * Px2 * 1 / (exp(Vpap / Vx8) - 1) + Prvc * Rtpap - Rpuv * Rtpap * Fpap * 16.6667 + Pplc * Rpuv) / (Rtpap + Rpuv)
  Ppapc2 = Vpap / Ctpap + Pplc - Rtpap * Fpap * 16.6667 - Px2 * 1 / (exp(Vpap / Vx8) - 1)
  Ppapc = {Ppapc1 if Prvc > Ppapc1; otherwise Ppapc2}
  Ppc = Vpc / Cpc - Px2 * 1 / (exp(Vpc / Vx8) - 1)
  Ppcc = Ppc + Pplc
  Ppcd = K_pcd * exp((Vpcd - Vpcd_o) / phi_pcd) - Px2 * 1 / (exp(Vpcd / Vx75) - 1)
  Ppcdc = Ppcd + Pplc
  Ppl = Pplc - Pbs
  Ppv = Vpv / Cpv - Px2 * 1 / (exp(Vpv / Vx8) - 1)
  Ppvc = Ppv + Pplc
  Pra = (Vra - Vrar) * Era - Px2 * 1 / (exp(Vra / Vx8) - 1)
  Prac = Pra + Ppcdc
  Prv = (Vrv - Vrvr) * Erv - Px2 * 1 / (exp(Vrv / Vx8) - 1)
  Prvc = Prv + Ppcdc
  Psa_a = Kc * log10((Vsa - Vsa_o) / Do + 1)
  Psa = F_vaso * Psa_a + (1 - F_vaso) * Psa_p
  Psa_p = Kp1 * exp(tau_p * (Vsa - Vsa_o)) + Kp2 * (Vsa - Vsa_o)^2
  Psap = Vsap / Csap - Px2 * 1 / (exp(Vsap / Vx8) - 1)
  Psc = Vsc / Csc - Px2 * 1 / (exp(Vsc / Vx8) - 1)
  Psv = Kv * log10(Vmax_sv / Vsv - 0.99) * (-1)
  PulArtVol = Vpap + Vpad + Vpa
  PulVenVol = Vpv
  Pvc = {D2 + K2 * exp(Vo / Vmin_vc) + K1 * (Vvc - Vo) / 1 - Px2 / (exp(Vvc / Vx8) - 1) if Vvc > Vo; otherwise D2 + K2 * exp(Vvc / Vmin_vc) - Px2 / (exp(Vvc / Vx8) - 1)}
  Pvcc = Pvc + Pplc
  Rsa = Rsao + Kr * exp(4 * F_vaso) + Kr * (Vsa_max / Vsa)^2
  Rvc = KR * (Vmax_vc / Vvc)^2 + Ro
  SV = COutput / HR * 60
  SysArtVol = Vaop + Vaod + Vsa + Vsap
  SysVenVol = Vsv + Vvc
  VBcirc = Vtot - perifl
  d(Vaod)/dt = (Faop - Faod * 0.06 - Fcrb * 0.06) * 16.6667
  d(Vaop)/dt = (Paopc - Vaop / Caop + Px2 * 1 / (exp(Vaop / Vx8) - 1)) / Rtaop
  d(Vcorao)/dt = Flv - d(Vaop)/dt - Faop * 16.6667 - Fcorao
  d(Vcorcap)/dt = Fcorsa - Fcorcap
  Vcorcirc = Vcorao + Vcorea + Vcorla + Vcorsa + Vcorcap + Vcorsv + Vcorlv + Vcorev
  d(Vcorea)/dt = Fcorao - Fcorea
  d(Vcorev)/dt = Fcorlv - Fcorev
  d(Vcorla)/dt = Fcorea - Fcorla
  d(Vcorlv)/dt = Fcorsv - Fcorlv
  d(Vcorsa)/dt = Fcorla - Fcorsa
  d(Vcorsv)/dt = Fcorcap - Fcorsv
  d(Vla)/dt = Fpv - Fla
  Vlar = (1 - yla) * (Vlard - Vlars) + Vlars
  d(Vlv)/dt = Fla - Flv
  Vlvr = (1 - ylv) * (Vlvrd - Vlvrs) + Vlvrs
  d(Vpa)/dt = Fpad - Fps - Fpa
  d(Vpad)/dt = (Fpap - Fpad * 0.06) * 16.6667
  d(Vpap)/dt = Frv - Fpap * 16.6667
  d(Vpc)/dt = Fpa - Fpc
  Vpcd = Vrv + Vra + Vlv + Vla + perifl + Vmyo + Vcorcirc
  d(Vpv)/dt = Fpc + Fps - Fpv
  d(Vra)/dt = Fvc - Fra + Fcorev
  Vrar = (1 - yra) * (Vrard - Vrars) + Vrars
  d(Vrv)/dt = Fra - Frv
  Vrvr = (1 - yrv) * (Vrvrd - Vrvrs) + Vrvrs
  d(Vsa)/dt = Fsap - Fsa
  d(Vsap)/dt = Faod - Fsap
  d(Vsc)/dt = Fsa - Fsc
  d(Vsv)/dt = Fsc - Fsv
  Vtot = Vra + Vrv + Vpap + Vpad + Vpa + Vpc + Vpv + Vla + Vlv + Vaop + Vaod + Vsa + Vsap + Vsc + Vsv + Vvc + perifl + Vcorcirc
  d(Vvc)/dt = Fsv + Fcrb - Fvc

This is Computational modeling of cardiovascular response to orthostatic stress (CellML model, repository ModelEngineering/ExplorerSB).

Publication: PMID 11842064

This CellML model runs in both COR and PCEnv to reproduce the published results. The units have been checked and they balance. This is a lumped parameter model for cardiac activation based on the work of Heldt et al. 2002. This CellMl model represents the whole heart (all four chambers) connected to a lumped parameter model of the circulatory system including systemic circulation, a coronary circulation, and a pulmonary circulation. The model and results are exactly the same as the JSim model of the same name.
ABSTRACT: The objective of this study is to develop a model of the cardiovascular system capable of simulating the short-term (less than or equal to 5 min) transient and steady-state hemodynamic responses to head-up tilt and lower body negative pressure. The model consists of a closed-loop lumped-parameter representation of the circulation connected to set-point models of the arterial and cardiopulmonary baroreflexes. Model parameters are largely based on literature values. Model verification was performed by comparing the simulation output under baseline conditions and at different levels of orthostatic stress to sets of population-averaged hemodynamic data reported in the literature. On the basis of experimental evidence, we adjusted some model parameters to simulate experimental data. Orthostatic stress simulations are not statistically different from experimental data (two-sided test of significance with Bonferroni adjustment for multiple comparisons). Transient response characteristics of heart rate to tilt also compare well with reported data. A case study is presented on how the model is intended to be used in the future to investigate the effects of post-spaceflight orthostatic intolerance.
The original paper reference is cited below:
Computational modeling of cardiovascular response to orthostatic stress, T. Heldt, E.B. Shim, R.D. Kamm, and R.G. Mark, 2002, Journal of Applied Physiology, 92, 1239-1254. PubMed ID: 11842064